One subsystem of iBsu1103 (BioModels MODEL2408030002), a genome-scale metabolic model of an unnamed organism: 113 reactions and 49 genes (part 1 of 2).

- Acetyl CoA + alpha D Glucosamine 1 phosphate -> CoA_C21H33N7O16P3S + H+_H + N Acetyl D glucosamine 1 phosphate in the cytosol. Acetyl-CoA:D-glucosamine-1-phosphate N-acetyltransferase (EC 2.3.1.157), encoded by MUY_00056.
- UTP_C9H12N2O15P3 + N Acetyl D glucosamine 1 phosphate <-> Pyrophosphate_H2O7P2 + UDP N acetyl D glucosamine in the cytosol. UTP:N-acetyl-alpha-D-glucosamine-1-phosphate uridylyltransferase (EC 2.7.7.23), encoded by MUY_00056.
- CTP_C9H13N3O14P3 + sn Glycerol 3 phosphate <-> Pyrophosphate_H2O7P2 + CDP glycerol in the cytosol. CTP:sn-glycerol-3-phosphate cytidylyltransferase (EC 2.7.7.39), encoded by MUY_03951.
- 24 CDP glycerol + Diglucosyl 1,2 diisopentadecanoylglycerol <-> 24 CMP_C9H13N3O8P + Isopentadecanoyllipoteichoic_acid (n=24), linked, unsubstituted_C117H228O135P24 in the cytosol. isopentadecanoyl-lipoteichoic acid synthesis (n=24), linked, unsubstituted (EC 2.7.8.12), encoded by MUY_03950.
- 24 ATP_C10H13N5O13P3 + 24 D Alanine + Isopentadecanoyllipoteichoic_acid (n=24), linked, unsubstituted_C117H228O135P24 -> 24 Pyrophosphate_H2O7P2 + 24 AMP_C10H13N5O7P + Isopentadecanoyllipoteichoic_acid (n=24), linked, D_alanine substituted_C189H348N24O159P24 in the cytosol. isopentadecanoyl-lipoteichoic acid synthesis (n=24), unlinked, D-alanine substituted, encoded by MUY_03927.
- 0.004866 Palmitoyllipoteichoic_acid (n=24), linked, unsubstituted_C119H232O135P24 + 0.001122 Myristoyllipoteichoic_acid (n=24), linked, unsubstituted_C115H224O135P24 + 0.001761 Stearoyllipoteichoic_acid (n=24), linked, unsubstituted_C123H240O135P24 + 0.003687 Isoheptadecanoyllipoteichoic_acid (n=24), linked, unsubstituted_C121H236O135P24 + 0.008667 Anteisoheptadecanoyllipoteichoic_acid (n=24), linked, unsubstituted_C121H236O135P24 + 0.0005365 Isotetradecanoyllipoteichoic_acid (n=24), linked, unsubstituted_C115H224O135P24 + 0.009356 Isopentadecanoyllipoteichoic_acid (n=24), linked, unsubstituted_C117H228O135P24 + 0.01585 Anteisopentadecanoyllipoteichoic_acid (n=24), linked, unsubstituted_C117H228O135P24 + 0.002264 Isohexadecanoyllipoteichoic_acid (n=24), linked, unsubstituted_C119H232O135P24 + 0.002269 Palmitoyllipoteichoic_acid (n=24), linked, glucose substituted_C263H472O255P24 + 0.0005201 Myristoyllipoteichoic_acid (n=24), linked, glucose substituted_C259H464O255P24 + 0.0008257 Stearoyllipoteichoic_acid (n=24), linked, glucose substituted_C267H480O255P24 + 0.001724 Isoheptadecanoyllipoteichoic_acid (n=24), linked, glucose substituted_C265H476O255P24 + 0.004053 Anteisoheptadecanoyllipoteichoic_acid (n=24), linked, glucose substituted_C265H476O255P24 + 0.0002488 Isotetradecanoyllipoteichoic_acid (n=24), linked, glucose substituted_C259H464O255P24 + 0.00435 Isopentadecanoyllipoteichoic_acid (n=24), linked, glucose substituted_C261H468O255P24 + 0.00737 Anteisopentadecanoyllipoteichoic_acid (n=24), linked, glucose substituted_C261H468O255P24 + 0.001056 Isohexadecanoyllipoteichoic_acid (n=24), linked, glucose substituted_C263H472O255P24 + 0.002032 Palmitoyllipoteichoic_acid (n=24), linked, N_acetyl_D_glucosamine_C311H544N24O255P24 + 0.0004655 Myristoyllipoteichoic_acid (n=24), linked, N_acetyl_D_glucosamine_C307H536N24O255P24 + 0.0007401 Stearoyllipoteichoic_acid (n=24), linked, N_acetyl_D_glucosamine_C315H552N24O255P24 + 0.001545 Isoheptadecanoyllipoteichoic_acid (n=24), linked, N_acetyl_D_glucosamine_C313H548N24O255P24 + 0.003631 Anteisoheptadecanoyllipoteichoic_acid (n=24), linked, N_acetyl_D_glucosamine_C313H548N24O255P24 + 0.0002227 Isotetradecanoyllipoteichoic_acid (n=24), linked, N_acetyl_D_glucosamine_C307H536N24O255P24 + 0.003895 Isopentadecanoyllipoteichoic_acid (n=24), linked, N_acetyl_D_glucosamine_C309H540N24O255P24 + 0.006599 Anteisopentadecanoyllipoteichoic_acid (n=24), linked, N_acetyl_D_glucosamine_C309H540N24O255P24 + 0.0009457 Isohexadecanoyllipoteichoic_acid (n=24), linked, N_acetyl_D_glucosamine_C311H544N24O255P24 + 0.006441 Palmitoyllipoteichoic_acid (n=24), linked, D_alanine substituted_C191H352N24O159P24 + 0.00148 Myristoyllipoteichoic_acid (n=24), linked, D_alanine substituted_C187H342N24O159P24 + 0.002339 Stearoyllipoteichoic_acid (n=24), linked, D_alanine substituted_C195H360N24O159P24 + 0.004889 Isoheptadecanoyllipoteichoic_acid (n=24), linked, D_alanine substituted_C193H356N24O159P24 + 0.01149 Anteisoheptadecanoyllipoteichoic_acid (n=24), linked, D_alanine substituted_C193H356N24O159P24 + 0.0007078 Isotetradecanoyllipoteichoic_acid (n=24), linked, D_alanine substituted_C187H344N24O159P24 + 0.01236 Isopentadecanoyllipoteichoic_acid (n=24), linked, D_alanine substituted_C189H348N24O159P24 + 0.02094 Anteisopentadecanoyllipoteichoic_acid (n=24), linked, D_alanine substituted_C189H349N24O159P24 + 0.002997 Isohexadecanoyllipoteichoic_acid (n=24), linked, D_alanine substituted_C191H352N24O159P24 <-> Lipoteichoic_acid content in the cytosol. Lipoteichoic acid biosynthesis, no gene assigned.
- 24 UDP glucose + Isopentadecanoyllipoteichoic_acid (n=24), linked, unsubstituted_C117H228O135P24 <-> 24 UDP_C9H12N2O12P2 + Isopentadecanoyllipoteichoic_acid (n=24), linked, glucose substituted_C261H468O255P24 in the cytosol. isopentadecanoyl-lipoteichoic acid synthesis (n=24), linked, glucose substituted (EC 2.4.1.52), no gene assigned.
- H2O_H2O + UDP N acetyl D glucosamine <-> UDP_C9H12N2O12P2 + N Acetyl D mannosamine in the cytosol. UDP-N-acetyl-D-glucosamine 2-epimerase (EC 5.1.3.14), encoded by MUY_03943.
- UDP N acetyl D mannosamine + N Acetyl D glucosaminyldiphosphoundecaprenol <-> UDP_C9H12N2O12P2 + N Acetyl beta D mannosaminyl 1,4 N acetyl D glucosaminyldiphosphoundecaprenol in the cytosol. UDP-N-acetyl-D-mannosamine:N-acetyl-beta-D- (EC 2.4.1.187), encoded by MUY_03952.
- 45 CDP glycerol + N Acetyl beta D mannosaminyl 1,4 N acetyl D glucosaminyldiphosphoundecaprenol <-> 45 CMP_C9H13N3O8P + 45(Phosphoglyceryl) N Acetyl beta D mannosaminyl 1,4 N acetyl D glucosaminyldiphosphoundecaprenol in the cytosol. CDP-glycerol:poly(glycerophosphate) glycerophosphotransferase (EC 2.7.8.12), encoded by MUY_03953 and MUY_03950.
- 45 UDP glucose + 45(Phosphoglyceryl) N Acetyl beta D mannosaminyl 1,4 N acetyl D glucosaminyldiphosphoundecaprenol <-> 45 UDP_C9H12N2O12P2 + 45(Glucosyl phosphoglyceryl) N Acetyl beta D mannosaminyl 1,4 N acetyl D glucosaminyldiphosphoundecaprenol in the cytosol. Poly(glycerol-phosphate) alpha-glucosyltransferase (EC 2.4.1.52), no gene assigned.
- 45(Glucosyl phosphoglyceryl) N Acetyl beta D mannosaminyl 1,4 N acetyl D glucosaminyldiphosphoundecaprenol + Peptidoglycan_polymer (n_1 subunits)_C40H63N8O21R <-> Undecaprenyl phosphate + glycerol_teichoic acid (n=45), linked, glucose substituted_C461H809N10O484P46R in the cytosol. Teichoic acid (glucose substituted) export (EC 3.6.3.40), encoded by MUY_03946 and MUY_03947.
- 0.0145 tcam_C420H692N30O391P30 + 0.453 Peptidoglycan_polymer (n subunits)_C80H125N16O42R + 0.016 glycerol_teichoic acid (n=45), linked, unsubstituted_C191H359N10O259P46R + 0.0112 glycerol_teichoic acid (n=45), linked, D_ala substituted_C326H584N55O304P46R + 0.00808 glycerol_teichoic acid (n=45), linked, glucose substituted_C461H809N10O484P46R <-> Cell wall + 0.48828 Peptidoglycan_polymer (n_1 subunits)_C40H63N8O21R in the cytosol. Cell wall biosynthesis, encoded by MUY_00581.
- Undecaprenyl diphospho N acetylmuramoyl (N acetylglucosamine) L alanyl D glutamyl meso 2,6 diaminopimeloyl D alanyl D alanine + Peptidoglycan_polymer (n_1 subunits)_C40H63N8O21R <-> Undecaprenyl diphosphate + Peptidoglycan_polymer (n subunits)_C80H125N16O42R in the cytosol. Peptidoglycan subunit synthesis, encoded by (MUY_02749) or (MUY_00167).
- H2O_H2O + Undecaprenyl diphosphate -> Orthophosphate_HO4P + H+_H + Undecaprenyl phosphate in the cytosol. Undecaprenyl-diphosphate phosphohydrolase (EC 3.6.1.27), encoded by MUY_03419.
- NADH_C21H27N7O14P2 + H+_H + 10 methyl trans undec 2 enoyl ACP -> NAD+_C21H26N7O14P2 + 10 methyl undecanoyl ACP in the cytosol. 10-methyl-trans-undec-2-enoyl-ACP:NAD+ oxidoreductase (A-specific) (EC 1.3.1.0), encoded by (MUY_01329) or (MUY_03428).
- NADH_C21H27N7O14P2 + H+_H + trans Dodec 2 enoyl [acp] -> NAD+_C21H26N7O14P2 + Dodecanoyl [acyl carrier protein] in the cytosol. Dodecanoyl-[acyl-carrier protein]:malonyl-CoA (EC 1.3.1.9), encoded by (MUY_01329) or (MUY_03428).
- UDP N acetyl D glucosamine + Phosphoenolpyruvate_C3H3O6P <-> Orthophosphate_HO4P + H+_H + UDP N acetyl 3 (1 carboxyvinyl) D glucosamine in the cytosol. Phosphoenolpyruvate:UDP-N-acetyl-D-glucosamine (EC 2.5.1.7), encoded by MUY_04057.
- 24 ATP_C10H13N5O13P3 + H+_H + 24 D Alanine + Anteisopentadecanoyllipoteichoic_acid (n=24), linked, unsubstituted_C117H228O135P24 -> 24 Pyrophosphate_H2O7P2 + 24 AMP_C10H13N5O7P + Anteisopentadecanoyllipoteichoic_acid (n=24), linked, D_alanine substituted_C189H349N24O159P24 in the cytosol. anteisopentadecanoyl-lipoteichoic acid synthesis (n=24), unlinked, D-alanine substituted, encoded by MUY_03927.
- NADPH_C21H27N7O17P3 + H+_H + UDP N acetyl 3 (1 carboxyvinyl) D glucosamine -> NADP+_C21H26N7O17P3 + UDP N acetylmuramate in the cytosol. UDP-N-acetylmuramate:NADP+ oxidoreductase (EC 1.1.1.158), encoded by MUY_01749.
- ATP_C10H13N5O13P3 + L Alanine + UDP N acetylmuramate -> ADP_C10H13N5O10P2 + Orthophosphate_HO4P + H+_H + UDP N acetylmuramoyl L alanine in the cytosol. UDP-N-acetylmuramate:L-alanine ligase (ADP-forming) (EC 6.3.2.8), encoded by MUY_03274.
- 45 UDP glucuronate + 45 UDP N acetyl D galactosamine <-> 45 UDP_C9H12N2O12P2 + 45 H+_H + 45 UMP_C9H12N2O9P + teichuronic_acid (GlcA + GalNac, 45 repeating unit)_C630H945N45O630P45 in the cytosol. teichuronic acid (n=45), unlinked, GalNAc-GlcA repeated, encoded by MUY_03930 and MUY_03931 and MUY_03932 and MUY_03933 and MUY_03936 and MUY_03937 and MUY_03938.
- ATP_C10H13N5O13P3 + L Lysine + H+_H + Phosphatidylglycerol ditetradecanoyl -> Pyrophosphate_H2O7P2 + AMP_C10H13N5O7P + Myristoyllysylphophatidylglycerol_C40H80N2O11P in the cytosol. myristoyl-lysylphosphatidylglycerol synthesis, no gene assigned.
- 0.01816 phosphatidylethanolamine ditetradecanoyl + 0.07327 phosphatidylethanolamine dihexadecanoyl + 0.02483 phosphatidylethanolamine dioctadecanoyl + 0.005699 Phosphatidylglycerol ditetradecanoyl + 0.02308 Phosphatidylglycerol dihexadecanoyl + 0.007846 Phosphatidylglycerol dioctadecanoyl + 0.05369 Diisoheptadecanoylphosphatidylethanolamine_C39H78NO8P + 0.1262 Dianteisoheptadecanoylphosphatidylethanolamine_C39H78NO8P + 0.008684 Diisotetradecanoylphosphatidylethanolamine_C33H66NO8P + 0.1459 Diisopentadecanoylphosphatidylethanolamine_C35H70NO8P + 0.2473 Dianteisopentadecanoylphosphatidylethanolamine_C35H70NO8P + 0.0341 Diisohexadecanoylphosphatidylethanolamine_C37H74NO8P + 0.008709 Triglucosyl 1,2 dipalmitoylglycerol + 0.002095 Triglucosyl 1,2 dimyristoylglycerol + 0.003029 Triglucosyl 1,2 distearoylglycerol + 0.006468 Triglucosyl 1,2 diisoheptadecanoylglycerol + 0.0152 Triglucosyl 1,2 dianteisoheptadecanoylglycerol + 0.001002 Triglucosyl 1,2 diisotetradecanoylglycerol + 0.0171 Triglucosyl 1,2 diisopentadecanoylglycerol + 0.02897 Triglucosyl 1,2 dianteisopentadecanoylglycerol + 0.004053 Triglucosyl 1,2 diisohexadecanoylglycerol + 0.01694 Diisoheptadecanoylphosphatidylglycerol_C40H78O10P + 0.03982 Dianteisoheptadecanoylphosphatidylglycerol_C40H78O10P + 0.002726 Diisotetradecanoylphosphatidylglycerol_C34H66O10P + 0.04589 Diisopentadecanoylphosphatidylglycerol_C36H70O10P + 0.07776 Dianteisopentadecanoylphosphatidylglycerol_C36H70O10P + 0.01074 Diisohexadecanoylphosphatidylglycerol_C38H74O10P + 0.01447 Diglucosyl 1,2 dipalmitoylglycerol + 0.003517 Diglucosyl 1,2 dimyristoylglycerol + 0.004989 Diglucosyl 1,2 distearoylglycerol + 0.0107 Diglucosyl 1,2 diisoheptadecanoylglycerol + 0.02515 Diglucosyl 1,2 dianteisoheptadecanoylglycerol + 0.001682 Diglucosyl 1,2 diisotetradecanoylglycerol + 0.02855 Diglucosyl 1,2 diisopentadecanoylglycerol + 0.04838 Diglucosyl 1,2 dianteisopentadecanoylglycerol + 0.006735 Diglucosyl 1,2 diisohexadecanoylglycerol + 0.01119 Monoglucosyl 1,2 dipalmitoylglycerol + 0.00276 Monoglucosyl 1,2 dimyristoylglycerol + 0.003807 Monoglucosyl 1,2 distearoylglycerol + 0.008216 Monoglucosyl 1,2 diisoheptadecanoylglycerol + 0.01931 Monoglucosyl 1,2 dianteisoheptadecanoylglycerol + 0.00132 Monoglucosyl 1,2 diisotetradecanoylglycerol + 0.02224 Monoglucosyl 1,2 diisopentadecanoylglycerol + 0.03768 Monoglucosyl 1,2 dianteisopentadecanoylglycerol + 0.005208 Monoglucosyl 1,2 diisohexadecanoylglycerol + 0.002845 Palmitoyllysylphophatidylglycerol_C44H88N2O11P + 0.0006934 Myristoyllysylphophatidylglycerol_C40H80N2O11P + 0.0009777 Stearoyllysylphophatidylglycerol_C48H96N2O11P + 0.0021 Isoheptadecanoyllysylphophatidylglycerol_C46H92N2O11P + 0.004935 Anteisoheptadecanoyllysylphophatidylglycerol_C46H92N2O11P + 0.0003316 Isotetradecanoyllysylphophatidylglycerol_C40H80N2O11P + 0.005621 Isopentadecanoyllysylphophatidylglycerol_C42H84N2O11P + 0.009523 Anteisopentadecanoyllysylphophatidylglycerol_C42H84N2O11P + 0.001324 Isohexadecanoyllysylphophatidylglycerol_C44H88N2O11P + 0.0005977 Palmitoylcardiolipin_C73H140O17P2 + 0.0001484 Myristoylcardiolipin_C65H124O17P2 + 0.0002022 Stearoylcardiolipin_C81H156O17P2 + 0.0004375 Isoheptadecanoylcardiolipin_C77H148O17P2 + 0.001028 Anteisoheptadecanoylcardiolipin_C77H148O17P2 + 0.001192 Isopentadecanoylcardiolipin_C69H132O17P2 + 0.002019 Anteisopentadecanoylcardiolipin_C69H132O17P2 + 0.0002781 Isohexadecanoylcardiolipin_C73H140O17P2 <-> Lipid composition in the cytosol. Lipid composition reaction (B. subtilis), no gene assigned.
- ATP_C10H13N5O13P3 + L Lysine + H+_H + Phosphatidylglycerol dihexadecanoyl -> Pyrophosphate_H2O7P2 + AMP_C10H13N5O7P + Palmitoyllysylphophatidylglycerol_C44H88N2O11P in the cytosol. palmitoyl-lysylphosphatidylglycerol synthesis, no gene assigned.
- ATP_C10H13N5O13P3 + L Lysine + H+_H + Phosphatidylglycerol dioctadecanoyl -> Pyrophosphate_H2O7P2 + AMP_C10H13N5O7P + Stearoyllysylphophatidylglycerol_C48H96N2O11P in the cytosol. stearoyl-lysylphosphatidylglycerol synthesis, no gene assigned.
- ATP_C10H13N5O13P3 + L Lysine + H+_H + Diisoheptadecanoylphosphatidylglycerol_C40H78O10P -> Pyrophosphate_H2O7P2 + AMP_C10H13N5O7P + Isoheptadecanoyllysylphophatidylglycerol_C46H92N2O11P in the cytosol. isoheptadecanoyl-lysylphosphatidylglycerol synthesis, no gene assigned.
- ATP_C10H13N5O13P3 + L Lysine + H+_H + Dianteisoheptadecanoylphosphatidylglycerol_C40H78O10P -> Pyrophosphate_H2O7P2 + AMP_C10H13N5O7P + Anteisoheptadecanoyllysylphophatidylglycerol_C46H92N2O11P in the cytosol. anteisoheptadecanoyl-lysylphosphatidylglycerol synthesis, no gene assigned.
- ATP_C10H13N5O13P3 + L Lysine + H+_H + Diisotetradecanoylphosphatidylglycerol_C34H66O10P -> Pyrophosphate_H2O7P2 + AMP_C10H13N5O7P + Isotetradecanoyllysylphophatidylglycerol_C40H80N2O11P in the cytosol. isotetradecanoyl-lysylphosphatidylglycerol synthesis, no gene assigned.
- ATP_C10H13N5O13P3 + L Lysine + H+_H + Diisopentadecanoylphosphatidylglycerol_C36H70O10P -> Pyrophosphate_H2O7P2 + AMP_C10H13N5O7P + Isopentadecanoyllysylphophatidylglycerol_C42H84N2O11P in the cytosol. isopentadecanoyl-lysylphosphatidylglycerol synthesis, no gene assigned.
- ATP_C10H13N5O13P3 + L Lysine + H+_H + Dianteisopentadecanoylphosphatidylglycerol_C36H70O10P -> Pyrophosphate_H2O7P2 + AMP_C10H13N5O7P + Anteisopentadecanoyllysylphophatidylglycerol_C42H84N2O11P in the cytosol. anteisopentadecanoyl-lysylphosphatidylglycerol synthesis, no gene assigned.
- ATP_C10H13N5O13P3 + L Lysine + H+_H + Diisohexadecanoylphosphatidylglycerol_C38H74O10P -> Pyrophosphate_H2O7P2 + AMP_C10H13N5O7P + Isohexadecanoyllysylphophatidylglycerol_C44H88N2O11P in the cytosol. isohexadecanoyl-lysylphosphatidylglycerol synthesis, no gene assigned.
- UDP glucose + Monoglucosyl 1,2 diisohexadecanoylglycerol <-> UDP_C9H12N2O12P2 + Diglucosyl 1,2 diisohexadecanoylglycerol in the cytosol. isohexadecanoyl-UDP-glucosyltransferase (diglucosyl), encoded by MUY_02394.
- 24 CDP glycerol + Diglucosyl 1,2 diisohexadecanoylglycerol <-> 24 CMP_C9H13N3O8P + Isohexadecanoyllipoteichoic_acid (n=24), linked, unsubstituted_C119H232O135P24 in the cytosol. isohexadecanoyl-lipoteichoic acid synthesis (n=24), linked, unsubstituted (EC 2.7.8.12), encoded by MUY_03950.
- 24 ATP_C10H13N5O13P3 + 24 D Alanine + Isohexadecanoyllipoteichoic_acid (n=24), linked, unsubstituted_C119H232O135P24 -> 24 Pyrophosphate_H2O7P2 + 24 AMP_C10H13N5O7P + Isohexadecanoyllipoteichoic_acid (n=24), linked, D_alanine substituted_C191H352N24O159P24 in the cytosol. isohexadecanoyl-lipoteichoic acid synthesis (n=24), unlinked, D-alanine substituted, encoded by MUY_03927.
- 24 UDP glucose + Isohexadecanoyllipoteichoic_acid (n=24), linked, unsubstituted_C119H232O135P24 <-> 24 UDP_C9H12N2O12P2 + Isohexadecanoyllipoteichoic_acid (n=24), linked, glucose substituted_C263H472O255P24 in the cytosol. isohexadecanoyl-lipoteichoic acid synthesis (n=24), linked, glucose substituted (EC 2.4.1.52), no gene assigned.
- UDP glucose + Monoglucosyl 1,2 diisopentadecanoylglycerol <-> UDP_C9H12N2O12P2 + Diglucosyl 1,2 diisopentadecanoylglycerol in the cytosol. isopentadecanoyl-UDP-glucosyltransferase (diglucosyl), encoded by MUY_02394.
- UDP glucose + Diglucosyl 1,2 diisopentadecanoylglycerol <-> UDP_C9H12N2O12P2 + Triglucosyl 1,2 diisopentadecanoylglycerol in the cytosol. isopentadecanoyl-UDP-glucosyltransferase (triglucosyl), no gene assigned.
- UDP glucose + Monoglucosyl 1,2 dimyristoylglycerol <-> UDP_C9H12N2O12P2 + Diglucosyl 1,2 dimyristoylglycerol in the cytosol. myristoyl-UDP-glucosyltransferase (diglucosyl), encoded by MUY_02394.
- 24 CDP glycerol + Diglucosyl 1,2 dimyristoylglycerol <-> 24 CMP_C9H13N3O8P + Myristoyllipoteichoic_acid (n=24), linked, unsubstituted_C115H224O135P24 in the cytosol. myristoyl-lipoteichoic acid synthesis (n=24), linked, unsubstituted (EC 2.7.8.12), encoded by MUY_03950.
- 24 UDP glucose + Myristoyllipoteichoic_acid (n=24), linked, unsubstituted_C115H224O135P24 <-> 24 UDP glucose + Myristoyllipoteichoic_acid (n=24), linked, glucose substituted_C259H464O255P24 in the cytosol. myristoyl-lipoteichoic acid synthesis (n=24), linked, glucose substituted (EC 2.4.1.52), no gene assigned.
- UDP glucose + Monoglucosyl 1,2 dianteisopentadecanoylglycerol <-> UDP_C9H12N2O12P2 + Diglucosyl 1,2 dianteisopentadecanoylglycerol in the cytosol. anteisopentadecanoyl-UDP-glucosyltransferase (diglucosyl), encoded by MUY_02394.
- 24 CDP glycerol + Diglucosyl 1,2 dianteisopentadecanoylglycerol <-> 24 CMP_C9H13N3O8P + Anteisopentadecanoyllipoteichoic_acid (n=24), linked, unsubstituted_C117H228O135P24 in the cytosol. anteisopentadecanoyl-lipoteichoic acid synthesis (n=24), linked, unsubstituted (EC 2.7.8.12), encoded by MUY_03950.
- 24 UDP glucose + Anteisopentadecanoyllipoteichoic_acid (n=24), linked, unsubstituted_C117H228O135P24 <-> 24 UDP_C9H12N2O12P2 + Anteisopentadecanoyllipoteichoic_acid (n=24), linked, glucose substituted_C261H468O255P24 in the cytosol. anteisopentadecanoyl-lipoteichoic acid synthesis (n=24), linked, glucose substituted (EC 2.4.1.52), no gene assigned.
- UDP glucose + Monoglucosyl 1,2 dianteisoheptadecanoylglycerol <-> UDP_C9H12N2O12P2 + Diglucosyl 1,2 dianteisoheptadecanoylglycerol in the cytosol. anteisoheptadecanoyl-UDP-glucosyltransferase (diglucosyl), encoded by MUY_02394.
- 24 CDP glycerol + Diglucosyl 1,2 dianteisoheptadecanoylglycerol <-> 24 CMP_C9H13N3O8P + Anteisoheptadecanoyllipoteichoic_acid (n=24), linked, unsubstituted_C121H236O135P24 in the cytosol. anteisoheptadecanoyl-lipoteichoic acid synthesis (n=24), linked, unsubstituted (EC 2.7.8.12), encoded by MUY_03950.

Subsystem: Cell Wall and Capsule